Bradykinin receptors
Class: G protein-coupled receptor

Members:
B1 receptor: BDKRB1 (bradykinin receptor B1)
B2 receptor: BDKRB2 (bradykinin receptor B2)